SynGO synapse annotation of Syt4
Organism: Mus musculus
Type: Gene Ontology causal activity model
Rationale: In order to assess the subcellular localization of synaptotagmin 4, Dean et al perform series of immunocytochemical stainings on cultured hippocampal neurons from WT and syt4 KO mice ( Suppl Fig 1 and Fig. 1). Co-staining for endogeneous syt-4 in BDNF-GFP (brain-derived neurotrophic factor) transfected hippocampal neurons reveals colocalization of both proteins in axons and dendrites. In addition, the authors constructed an mCherry-tagged fusion syt-4 that colocalizes with BDNF-GFP, exhibiting a pattern similar to that of endogeneous synaptotagmin-4 (the specificity of the syt-4 antibody is verified by using neurons from syt-4 KO mice). Moreover, both proteins are shown to move together in an activity-dependent manner. Thus, it can be concluded that syt-4 is colocalized to BDNF-positive vesicles in hippocampal neurons. Furthermore, the immunostaining data shows prominent staining for syt 4 in Golgi (co-staining for GM130 as a marker protein, Suppl S1). This observation is in line with findings of others (see additional literature). Experimental description: Hippocampal cultures, cocultures, transfection and lentiviral infection. Syt-IV-/- mice were provided by H. Herschman (University of California, Los Angeles). All procedures involving animals were carried out in accordance with US National Institutes of Health guidelines, as approved by the Animal Care and Use Committee of the University of Wisconsin, Madison. Hippocampi were isolated from P1-3 mice or E18-19 rats and plated at 25,000-50,000 cells cm-2 on poly-lysine-coated coverslips (Carolina Biologicals) in Neurobasal supplemented with 2% B-27 and 2 mM glutamax (Gibco/ Invitrogen). For cocultures, equal numbers of Syt-IV-/- and wild-type pups were dissected.
Gene products: Syt4

Annotated activities:
1. activity of Syt4 [PMID 19448629]
   occurs in: neuronal dense core vesicle membrane (part of hippocampal formation) [PMID 19448629]